putrescine degradation V (MetaCyc pathway; reactions matched in BKMS-react)

- putrescine-pyruvate transaminase (EC 2.6.1.113); diamine transaminase (EC 2.6.1.29) [Escherichia coli K-12 patA]; putrescine-2-oxoglutarate transaminase (EC 2.6.1.82) [Escherichia coli K-12 patA]: putrescine + pyruvate = 4-aminobutanal + alanine
   note: natural substrates
   ids: KEGG R08714; MetaCyc RXN-8; BRENDA BR52062
-  (EC 1.2.1); aminobutyraldehyde dehydrogenase (EC 1.2.1.19) [Homo sapiens ALDH1A1, ALDH9A1, ALDH2; Mus musculus Aldh1a1, Aldh9a1, Aldh2; Escherichia coli K-12 patD, puuC; Arabidopsis thaliana ALDH10A8, ALDH10A9]; succinate-semialdehyde dehydrogenase (NAD+) (EC 1.2.1.24) [Homo sapiens ALDH2, ALDH5A1; Mus musculus Aldh2, Aldh5a1; Escherichia coli K-12 puuC; Arabidopsis thaliana ALDH5F1]; aldehyde dehydrogenase (NAD+) (EC 1.2.1.3) [Homo sapiens ALDH1A1, ALDH1B1, ALDH3A2, ALDH3B2, ALDH7A1, ALDH9A1, ALDH2; Mus musculus Aldh1a1, Aldh1a7, Aldh1b1, Aldh3a2, Aldh3b2, Aldh3b3, Aldh7a1, Aldh9a1, Aldh2; Saccharomyces cerevisiae S288C ALD2, ALD3, HFD1; Arabidopsis thaliana ALDH22A1, ALDH2B4, ALDH2B7, ALDH2C4, ALDH3F1, ALDH3H1, ALDH3I1, ALDH7B4; Bacillus subtilis subsp. subtilis str. 168 ywdH, aldX, dhaS, aldY]; 4-trimethylammoniobutyraldehyde dehydrogenase (EC 1.2.1.47) [Homo sapiens ALDH9A1; Mus musculus Aldh9a1; Arabidopsis thaliana ALDH10A8, ALDH10A9]; gamma-guanidinobutyraldehyde dehydrogenase (EC 1.2.1.54) [Arabidopsis thaliana ALDH10A8, ALDH10A9]; betaine-aldehyde dehydrogenase (EC 1.2.1.8) [Homo sapiens ALDH7A1; Mus musculus Aldh7a1; Escherichia coli K-12 betA, betB; Arabidopsis thaliana ALDH10A8, ALDH10A9; Bacillus subtilis subsp. subtilis str. 168 gbsA]: 4-aminobutanal + NAD+ + H2O = 4-aminobutanoate + NADH + H+
   note: natural substrates
   ids: KEGG R02549; MetaCyc AMINOBUTDEHYDROG-RXN; SABIO-RK 2464; BRENDA BR29390
Gene names in square brackets are Swiss-Prot proteins with that EC number.